Text mining of the figure suggests these Homo sapiens genes: SERPINC1, APOA4, CFI

Caption: Schematic representation of the most significant IPA networks involving the proteins that were differentially regulated between the CF and control states. The IPA analysis found that the functional interaction networks pathway with the highest score (33) was related to “metabolic diseases, neurological diseases, and disease organismal injury and abnormalities.” This pathway incorporated pro-inflammatory cytokines, ERK1/2, and P38 MAPK as central nodes that were deregulated in CF samples. The nodes in green and red correspond to down-regulated and up-regulated proteins, respectively. The colorless nodes were proposed by the IPA and suggest potential targets that are functionally coordinated with the differentially abundant proteins (A). The solid lines indicate direct molecular interactions, and the dashed lines represent indirect interactions. The diagram shows the top six canonical pathways ranked by the P-values obtained from the IPA (B).
Paper: Serum-Based Proteomics Profiling in Adult Patients with Cystic Fibrosis. Hicham Benabdelkamel, et al. Int J Mol Sci. 2020 Oct;21(19):7415. PMC7582405, F5
Pathway figure: Most significant IPA networks involving the proteins that were differentially regulated between the CF and control states
